Reaction: D-glyceraldehyde 3-phosphate(2-) (CHEBI:59776) + sedoheptulose 7-phosphate(2-) (CHEBI:57483) => D-xylulose 5-phosphate(2-) (CHEBI:57737) + aldehydo-D-ribose 5-phosphate(2-) (CHEBI:58273)

Mechanism proposal 1 (rating 3 of 3): Activated carbanion of thiamine diphosphate (ThDP) cofactor performs a nucleophilic attack towards the D-xylulose-5-phosphate, resulting in double bond rearrangement concerted with deprotonation of the ThDP's amine group by the substrate. Lys244 deprotonates His258 which then deprotonates the 2-OH group of the covalently attached intermediate, initiating the elimination of D-glyceraldehyde 3-phosphate. Thiamine diphosphate acts as an electron sink. Thiamine diphosphate initiates a double bond rearrangement, which results in the intermediate attacking the aldose D-erythrose-4-phosphate substrate in a nucleophilic addition. This results in a more negative carbonyl oxygen which is subsequently implicated in a series of proton transfers for restoration of the initial protonation state of His258 and Lys244 catalytic residues. ThDP cofactor initiates a double bond rearrangement that deprotonates the hydroxide of the intermediate, and results in a reformation of the carbanionic activated cofactor and the D-fructose-6-phosphate product.
Step 1. The carbanion of thiamine diphosphate (ThDP) attacks the carbonyl carbon of D-xylulose-5-phosphate in a nucleophilic addition that results in the cofactor undergoing double bond rearrangement. Simultaneously, the carbonyl oxygen of D-xylulose-5-phosphate deprotonates the amine group of the ThDP cofactor.
Step 2. Lys244 deprotonates His258, thereby activating it. Activated His258 deprotonates the 2-OH group of the covalently attached intermediate, initiating the elimination of D-glyceraldehyde 3-phosphate via cleavage of the C-C scissile bond. Thiamine diphosphate acts as an electron sink.
Step 3. Formation of D-glyceraldehyde-3-phosphate product.
Step 4. Thiamine diphosphate initiates a double bond rearrangement, which results in the intermediate attacking the aldose D-erythrose-4-phosphate substrate in a nucleophilic addition. This resulted in a more negative carbonyl oxygen which is subsequently implicated in a series of proton transfers for restoration of the initial protonation state of His258 and Lys244 catalytic residues.
Step 5. ThDP cofactor initiates a double bond rearrangement, that deprotonates the hydroxide of the intermediate, and results in a reformation of the carbanionic activated cofactor and the D-fructose-6-phosphate product.
Chemical components: bimolecular nucleophilic addition, overall reactant used, overall product formed, assisted tautomerisation (not keto-enol), intermediate collapse, assisted keto-enol tautomerisation, aldol addition, bimolecular elimination, intermediate formation, proton transfer
References: (PMID:33828899)

Mechanism proposal 2 (rating 3 of 3): Glu418B activates the thiamine diphosphate cofactor by abstracting a proton from the NH group of the 6-membered ring. This results in double bond rearrangement and the abstraction of a proton from the N=CH-S moiety. The carbanion of thiamine diphosphate then attacks the carbonyl carbon of the sugar (in its open form) in a nucleophilic addition that results in the cofactor undergoing another double bond rearrangement and abstracting the proton back from Glu418B. His263A deprotonates the 2-OH group of the covaltnely attached intermediate, initiating the elimination of D-xylulose 5-phosphate. Thaimine diphosphate acts as an electron sink. Thiamine diphosphate initiates a double bond rearrangement, which results in the intermediate attacking (2R)-2-Hydroxy-3-(phosphonooxy)-propanal in a nucleophilic addition. The formed oxyanion deprotonates His263A. Glu418B deprotonates thiamine diphosphate, which initiates a double bond rearrangement, that deprotonates the hydroxide of the intermediate, and results in a reformation of the carbanionic activated cofactor and the D-xylulose 5-phosphate product. The carbanion of the thiamine diphosphate cofactor deprotonates the adjacent amine, which initiates double bond rearrangement that results in the deprotonation of Glu418B. Cyclisation of the sugar product occurs spontaneously outside of the enzyme's active site.
Step 1. Glu418B deprotonates the thiamine diphosphate cofactor, which initiates double bond rearrangement that results in the deprotonation of the N=CH-S group, activating the cofactor. The double bonds can rearrage either as described here, or anti-clockwise around the aromatic ring.
Step 2. The carbanion of thiamine diphosphate attacks the carbonyl carbon of sedoheptulose 7-phosphate in a nucleophilic addition that results in the cofactor undergoing double bond rearrangement that results in the deprotonation of Glu418B.
Step 3. His263A deprotonates the 2-OH group of the covalently attached intermediate, initiating the elimination of D-xylulose 5-phosphate. Thaimine diphosphate acts as an electron sink. His30 facilitates the proton transfer to His263 by a hydrogen bond to the hydroxyl group, positioning it in the correct orientation and stabilising the developing negative charge of the transition state [PMID:9398292]. The cofactor acts as an electron sink.
Step 4. Thiamine diphosphate initiates a double bond rearrangement, which results in the intermediate attacking (2R)-2-Hydroxy-3-(phosphonooxy)-propanal in a nucleophilic addition. The formed oxyanion deprotonates His263A.
Step 5. Glu418B deprotonates thiamine diphosphate, which initiates a double bond rearrangement, that deprotonates the hydroxide of the intermediate, and results in a reformation of the carbanionic activated cofactor and the D-xylulose-5-phosphate product.
Step 6. The carbanion of the thiamine diphosphate cofactor deprotonates the adjacent amine, which initiates double bond rearrangement that results in the deprotonation of Glu418B.
Step 7. The product of the enzyme is the linear molecule. The cyclisation is not enzyme catalysed, and has been inferred from the overall reaction products.
Chemical components: bimolecular nucleophilic addition, cyclisation, intramolecular nucleophilic addition, intermediate terminated, native state of cofactor regenerated, bimolecular elimination, overall product formed, native state of enzyme regenerated, assisted tautomerisation (not keto-enol), aldol addition, intermediate collapse, cofactor used, overall reactant used, intermediate formation, reaction occurs outside the enzyme, proton transfer
References: (PMID:9398292); (PMID:9924800); (PMID:16125202); (PMID:25267444); (PMID:26998737); (PMID:23220278)

Catalytic residues:
- His30 (His30 in PDB 1trk chain A, CATH 3.40.50.970): activator, hydrogen bond donor, steric role
- Glu418 (Glu418 in PDB 1trk chain B, CATH 3.40.50.970): hydrogen bond acceptor, hydrogen bond donor, proton acceptor, proton donor
- His263 (His263 in PDB 1trk chain A, CATH 3.40.50.970): hydrogen bond acceptor, hydrogen bond donor, proton acceptor, proton donor
- His481 (His481 in PDB 1trk chain B, CATH 3.40.50.970): electrostatic stabiliser, hydrogen bond acceptor
- His258 (His258 in PDB 4kxv chain A, CATH 3.40.50.970): proton acceptor, proton donor
- Lys244 (Lys244 in PDB 4kxv chain A, CATH 3.40.50.970): proton acceptor, proton donor

The enzyme is transketolase (EC 2.2.1.1), M-CSA entry 219. Reference protein: TKT (P29401) of Homo sapiens (Human).
Transketolase (EC:2.2.1.1) (TK) catalyses the reversible transfer of a two-carbon ketol unit from xylulose 5-phosphate to an aldose receptor, such as ribose 5-phosphate, to form sedoheptulose 7-phosphate and glyceraldehyde 3- phosphate. This enzyme, together with transaldolase, provides a link between the glycolytic and pentose-phosphate pathways. TK requires thiamine pyrophosphate and a divalent metal cation as a cofactor. Catalytic activity has been noted with a wide variety of divalent metal ions coordinating the diphosphate group of the cofactor [PMID:9924800] and whilst there is still some debate as to the exact nature of the native metal cation (most of the work on the determination of the mechanism has utilised the magnesium cation), Esakova et al. have determined that the enzyme is more stable in the presence of Ca(II), making this the more likely native metal cation [PMID:16125202] .
